Organism: Bos taurus
Type: enzyme
EC: 3.1.4.12, 3.1.4.3
General function: Involved in hydrolase activity, acting on glycosyl bonds
Specific function: Converts sphingomyelin to ceramide. Also has phospholipase C activities toward 1,2-diacylglycerolphosphocholine and 1,2-diacylglycerolphosphoglycerol.

## Associated metabolites
Phosphorylcholine; Ceramide (d18:1/12:0); Ceramide (d18:1/9Z-18:1); Ceramide (d18:1/16:0); Ceramide (d18:1/18:0); Ceramide (d18:1/20:0); Ceramide (d18:1/22:0); Ceramide (d18:1/24:1(15Z)); Ceramide (d18:1/26:1(17Z)); Ceramide (d18:1/26:0); Ceramide (d18:1/24:0); Ceramide (d18:1/25:0)

Protein: Sphingomyelin phosphodiesterase (gene SMPD1, UniProt Q0VD19, BMDBP00130)